FruR regulon
Bacillus amyloliquefaciens FZB42, RegPrecise 3

Biological process: Fructose utilization
Effector: Fructose-6-phosphate
Regulator family: DeoR
Regulator locus tag: RBAM_014120
Regulog: FruR - Bacillales
Regulator type: Transcription factor
Size: 3 genes in 1 operons
Method: comparative genomics reconstruction; positions are relative to the first gene's start codon

Regulated operons:
- fruR-fruK-fruA. Sites: TGAAAGATTT-(0)-TGATAGTTAT at -115 (score 8.3); TGAATGAATT-(0)-TGAGTGATTT at -95 (score 8.3). Genes: fruR (RBAM_014120): Transcriptional regulator of fructose utilization, DeoR family; fruK (RBAM_014130): 1-phosphofructokinase (EC 2.7.1.56); fruA (RBAM_014140): PTS system, fructose-specific IIA component (EC 2.7.1.69) / PTS system, fructose-specific IIB component (EC 2.7.1.69) / PTS system, fructose-specific IIC component (EC 2.7.1.69).
